Relations of Homo sapiens MIR3074 in Comparative Toxicogenomics Database, through Pathway Commons

MIR3074 is affected by Glyphosate [PMID 28711546]; benzo[a]pyrene [PMID 22048643]; formaldehyde [PMID 21147603]; ochratoxin A [PMID 30428381]; triclosan [PMID 30510588].